Pathway: tricarboxylic acid cycle
Organism: Chlorobium luteolum (strain DSM 273 / BCRC 81028 / 2530) (Pelodictyon luteolum)

Class: Carbohydrate metabolism

Sub-pathway: succinate from succinyl-CoA (ligase route)
Step 1 of 1: Succinate--CoA ligase [ADP-forming] subunit beta, gene sucC (Plut_0497), UniProt Q3B5J6, EC 6.2.1.5
  succinyl-CoA + ADP + phosphate => succinate + ATP + CoA [RHEA:17661]
  succinyl-CoA + GDP + phosphate => GTP + succinate + CoA [RHEA:22120]
  Cofactors: Mg(2+)
  Function: Succinyl-CoA synthetase functions in the citric acid cycle (TCA), coupling the hydrolysis of succinyl-CoA to the synthesis of either ATP or GTP and thus represents the only step of substrate-level phosphorylation in the TCA. The beta subunit provides nucleotide specificity of the enzyme and binds the substrate succinate, while the binding sites for coenzyme A and phosphate are found in the alpha subunit.
  Evidence for the pathway: by sequence model
